Ras-related protein Rab-1A
KEGG ortholog K07874
Symbol: RAB1A

Pathways:
- Autophagy - animal (map04140)
- Amyotrophic lateral sclerosis (map05014)
- Pathways of neurodegeneration - multiple diseases (map05022)
- Pathogenic Escherichia coli infection (map05130)
- Legionellosis (map05134)

Functional classification:
- KEGG Orthology (KO) > Brite Hierarchies > Protein families: genetic information processing > Membrane trafficking
- KEGG Orthology (KO) > Brite Hierarchies > Protein families: signaling and cellular processes > Exosome
- KEGG Orthology (KO) > Brite Hierarchies > Protein families: signaling and cellular processes > GTP-binding proteins
- Membrane trafficking > Endoplasmic reticulum (ER) - Golgi transport > Forward pathways > Rab GTPases
- Membrane trafficking > Autophagy > Other autophagy associated proteins > Rab GTPases
- Exosome > Exosomal proteins > Exosomal proteins of haemopoietic cells  (B-cell, T-cell, DC-cell, reticulocyte, and mast cell)
- Exosome > Exosomal proteins > Exosomal proteins of other body fluids (saliva and urine)
- Exosome > Exosomal proteins > Exosomal proteins of colorectal cancer cells
- GTP-binding proteins > Small (monomeric) G-proteins > Rab Family > Rab1/35 [OT]

Genes in model organisms:
- Homo sapiens (human): RAB1A
- Mus musculus (house mouse): Rab1a
- Drosophila melanogaster (fruit fly): Rab1
- Caenorhabditis elegans (nematode): rab-1
- Saccharomyces cerevisiae (budding yeast): YPT1
- Arabidopsis thaliana (thale cress): RA-5, ATFP8, RAB1C, RAB1A
- Rattus norvegicus (rat): Rab1a
- Danio rerio (zebrafish): rab1ab, rab1ba, rab1bb, rab1aa
- Schizosaccharomyces pombe (fission yeast): ypt1
- Oryza sativa japonica (Japanese rice): 136356281, B1064G04.9, 4325347, 4330181, 4337556

References:
- Liu S and Storrie B. Are Rab proteins the link between Golgi organization and membrane trafficking? Cell Mol Life Sci 69:4093-106 (2012) doi:10.1007/s00018-012-1021-6
- Wang C et al. Regulation of Integrin beta 1 recycling to lipid rafts by Rab1a to promote cell migration. J Biol Chem 285:29398-405 (2010) doi:10.1074/jbc.M110.141440
- Zahraoui A et al. The human Rab genes encode a family of GTP-binding proteins related to yeast YPT1 and SEC4 products involved in secretion. J Biol Chem 264:12394-401 (1989) PMID:2501306
